Involvement of TPMT on the thiopurine metabolic pathway
Thiopurine Drugs in the Treatment of Ulcerative Colitis: Identification of a Novel Deleterious Mutation in TPMT. Pierre-Olivier Harmand, et al. Genes (Basel). 2020 Oct;11(10):1212. PMC7602704, F1

Involvement of TPMT on the thiopurine metabolic pathway. AZA (azathioprine); AOX1 (aldehyde oxidase type 1); FTO (fat mass and obesity associated); GST (gluthation s-transferase); GMPS (guanosine monophosphate synthetase); HGPRT (hypoxanthine guanine phosphoribosyl transferase); IMPDH1 (inosine 5-monophosphate deshydrogenase type 1); IPTA (inosine triphosphate pyrophosphatase); MOCOS (molybdenum cofactor sulfurase); NDPK (nucleotide diphosphate kinase); NUD15 (nucleoside diphosphate linked moiety X type 15); RNR (ribonucleotide reductase); TPMT (thiopurine s-methyltransferase); XDH (synonym-Xanthine oxidase); 6-MP (6-mercaptopurine); 6-MeMP (6-methyl-mercaptopurine); 6-MeMPR (6-methyl-mercaptopurine ribonucleotide); 6-MeTGMP (6-methyl-thioguanine monophosphate); 6-MeTIMP (6-methyl-thioinosine monophosphate); 6-deoxyTGMP (6-deoxy-thioguanine monophosphate); 6-deoxyTGDP (6-deoxy-thioguanine diphosphate); 6-deoxyTGTP (6-deoxy-thioguanine triphosphate); 6-TGMP (6- thioguanine monophosphate); 6-TGDP (6-thioguanine diphosphate); 6-TGTP (6-thioguanine triphosphate); 6-TIMP (6-thioinosine monophosphate); 6-TITP (6-thionosine triphosphate); 6-TXMP (6-thioxanthine monophsphate); 6-TU (thiouric acid); 6-TX (6-thioxanthine).

Possible Homo sapiens genes, matched automatically to the figure's text: XDH, AOX1, TPMT, ITPA, FTO, IMPDH1, GMPS
